ModelSEED biochemistry: EC 1.14.21

44 reactions.

NADPH + O2 + (+)-Reticuline => 2 H2O + NADP + (S)-Corytuberine
  (S)-reticuline,NADPH:oxygen oxidoreductase (C-C phenol-coupling), rxn14005; EC 1.14.21.-; KEGG R08790; MetaCyc RXN-9314
NADPH + O2 + (+)-Reticuline => 2 H2O + NADP + (S)-Corytuberine
  RXN-9314.v, rxn25497; EC 1.14.21.-; KEGG R08790; MetaCyc RXN-9314; also called (S)-reticuline,NADPH:oxygen oxidoreductase (C-C phenol-coupling); obsolete duplicate of rxn14005
O2 + H+ + NADH-P-OR-NOP + Thalian-diols <=> 2 H2O + Desaturated-Thalian-diols + NAD-P-OR-NOP
  RXN-9637.c, rxn25723; EC 1.14.21.-; MetaCyc RXN-9637
O2 + H+ + NADH-P-OR-NOP + Thalian-diols <=> 2 H2O + Desaturated-Thalian-diols + NAD-P-OR-NOP
  RXN-9637.r, rxn25724; EC 1.14.21.-; MetaCyc RXN-9637; obsolete duplicate of rxn25723
O2 + 2 Rubrofusarin + NADH-P-OR-NOP <=> 2 H2O + 2 H+ + NAD-P-OR-NOP + dimeric rubrofusarin
  unnamed reaction, rxn42831; EC 1.14.21.-; MetaCyc RXN-16927
NADPH + O2 + H+ + (S)-Cheilanthifoline => 2 H2O + NADP + Stylopine
  (S)-cheilanthifoline, NADPH:oxygen oxidoreductase (methylenedioxy-bridge-forming), rxn03206; EC 1.14.21.1; KEGG R04690; MetaCyc 1.1.3.32-RXN; also called (S)-cheilanthifoline oxidase (methylenedioxy-bridge-forming); (S)-cheilanthifoline, NADPH:oxygen oxidoreductase; (S)-cheilanthifoline,NADPH:oxygen oxidoreductase (methylenedioxy-bridge-forming); (S)-stylopine synthase
NADPH + O2 + H+ + (S)-Cheilanthifoline => 2 H2O + NADP + Stylopine
  (S)-cheilanthifoline,NADPH:oxygen oxidoreductase (methylenedioxy-bridge-forming), rxn16895; EC 1.14.21.1; KEGG R04690; MetaCyc 1.1.3.32-RXN; also called (S)-cheilanthifoline oxidase (methylenedioxy-bridge-forming); (S)-cheilanthifoline, NADPH:oxygen oxidoreductase; (S)-cheilanthifoline, NADPH:oxygen oxidoreductase (methylenedioxy-bridge-forming); (S)-stylopine synthase; obsolete duplicate of rxn03206
NADPH + O2 + H+ + (S)-Scoulerine => 2 H2O + NADP + (S)-Cheilanthifoline
  (S)-scoulerine, NADPH:oxygen oxidoreductase (methylenedioxy-bridge-forming), rxn02712; EC 1.14.21.2; KEGG R03834; MetaCyc 1.14.21.2-RXN; also called (S)-cheilanthifoline synthase; (S)-scoulerine oxidase (methylenedioxy-bridge-forming); (S)-scoulerine, NADPH:oxygen oxidoreductase; (S)-scoulerine,NADPH:oxygen oxidoreductase (methylenedioxy-bridge-forming)
NADPH + O2 + H+ + (S)-Scoulerine => 2 H2O + NADP + (S)-Cheilanthifoline
  (S)-scoulerine,NADPH:oxygen oxidoreductase (methylenedioxy-bridge-forming), rxn17124; EC 1.14.21.2; KEGG R03834; MetaCyc 1.14.21.2-RXN; also called (S)-cheilanthifoline synthase; (S)-scoulerine oxidase (methylenedioxy-bridge-forming); (S)-scoulerine, NADPH:oxygen oxidoreductase; (S)-scoulerine, NADPH:oxygen oxidoreductase (methylenedioxy-bridge-forming); obsolete duplicate of rxn02712
NADPH + O2 + H+ + (S)-N-Methylcoclaurine + (R)-N-Methylcoclaurine => 2 H2O + NADP + Berbamunine
  (S)-N-methylcoclaurine, NADPH:oxygen oxidoreductase (C-O phenol-coupling), rxn03210; EC 1.14.21.3; KEGG R04694; MetaCyc 1.1.3.34-RXN; also called (S)-N-methylcoclaurine oxidase (C-O phenol-coupling); (S)-N-methylcoclaurine, NADPH:oxygen oxidoreductase (C-O; (S)-N-methylcoclaurine,NADPH:oxygen oxidoreductase (C-O phenol-coupling); berbamunine synthase
NADPH + O2 + H+ + (R)-N-Methylcoclaurine + (S)-Coclaurine => 2 H2O + NADP + 2'-Norberbamunine
  (S)-N-Methylcoclaurine, NADPH:oxygen oxidoreductase (C-O phenol-coupling), rxn03525; EC 1.14.21.3; KEGG R05210; also called (S)-N-Methylcoclaurine, NADPH:oxygen oxidoreductase (C-O; phenol-coupling)
NADPH + O2 + H+ + 2 (R)-N-Methylcoclaurine => 2 H2O + NADP + Guattegaumerine
  (S)-N-Methylcoclaurine, NADPH:oxygen oxidoreductase (C-O phenol-coupling), rxn03530; EC 1.14.21.3; KEGG R05215; MetaCyc RXN-8702; also called (S)-N-Methylcoclaurine, NADPH:oxygen oxidoreductase (C-O; phenol-coupling)
NADPH + O2 + H+ + (S)-N-Methylcoclaurine + (R)-N-Methylcoclaurine => 2 H2O + NADP + Berbamunine
  (S)-N-methylcoclaurine,NADPH:oxygen oxidoreductase (C-O phenol-coupling), rxn16896; EC 1.14.21.3; KEGG R04694; MetaCyc 1.1.3.34-RXN; also called (S)-N-methylcoclaurine oxidase (C-O phenol-coupling); (S)-N-methylcoclaurine, NADPH:oxygen oxidoreductase (C-O; (S)-N-methylcoclaurine, NADPH:oxygen oxidoreductase (C-O phenol-coupling); berbamunine synthase; obsolete duplicate of rxn03210
NADPH + O2 + H+ + 2 (R)-N-Methylcoclaurine => 2 H2O + NADP + Guattegaumerine
  RXN-8702.v, rxn25082; EC 1.14.21.3; KEGG R05215; MetaCyc RXN-8702; also called (S)-N-Methylcoclaurine, NADPH:oxygen oxidoreductase (C-O; (S)-N-Methylcoclaurine, NADPH:oxygen oxidoreductase (C-O phenol-coupling); phenol-coupling); obsolete duplicate of rxn03530
NADPH + O2 + H+ + (R)-Reticuline => 2 H2O + NADP + Salutaridine
  (R)-reticuline, NADPH:oxygen oxidoreductase (C-C phenol-coupling), rxn03212; EC 1.14.21.4; KEGG R04696; MetaCyc 1.1.3.35-RXN; also called (R)-reticuline oxidase (C-C phenol-coupling); (R)-reticuline,NADPH:oxygen oxidoreductase (C-C phenol-coupling); salutaridine synthase
NADPH + O2 + H+ + (R)-Reticuline => 2 H2O + NADP + Salutaridine
  (R)-reticuline,NADPH:oxygen oxidoreductase (C-C phenol-coupling), rxn16897; EC 1.14.21.4; KEGG R04696; MetaCyc 1.1.3.35-RXN; also called (R)-reticuline oxidase (C-C phenol-coupling); (R)-reticuline, NADPH:oxygen oxidoreductase (C-C phenol-coupling); salutaridine synthase; obsolete duplicate of rxn03212
NADPH + O2 + H+ + Isocorypalmine => 2 H2O + NADP + (S)-Canadine
  (S)-tetrahydrocolumbamine, NADPH:oxygen oxidoreductase (methylenedioxy-bridge-forming), rxn03051; EC 1.14.21.5; KEGG R04400; MetaCyc 1.1.3.36-RXN; also called (S)-canadine synthase; (S)-tetrahydroberberine synthase; (S)-tetrahydrocolumbamine oxidase (methylenedioxy-bridge-forming); (S)-tetrahydrocolumbamine, NADPH:oxygen oxidoreductase
NADPH + O2 + H+ + Isocorypalmine => 2 H2O + NADP + (S)-Canadine
  (S)-tetrahydrocolumbamine oxidase (methylenedioxy-bridge-forming), rxn16898; EC 1.14.21.5; KEGG R04400; MetaCyc 1.1.3.36-RXN; also called (S)-canadine synthase; (S)-tetrahydroberberine synthase; (S)-tetrahydrocolumbamine, NADPH:oxygen oxidoreductase; (S)-tetrahydrocolumbamine, NADPH:oxygen oxidoreductase (methylenedioxy-bridge-forming); obsolete duplicate of rxn03051
NADH + O2 + H+ + Lathosterol => 2 H2O + NAD + Provitamin D3
  5alpha-cholest-7-en-3beta-ol, NADH:oxygen 5-oxidoreductase, rxn02371; EC 1.14.21.6; KEGG R03310; MetaCyc 1.14.21.6-RXN; also called 5-DES; 5alpha-cholest-7-en-3beta-ol,NAD(P)H:oxygen 5-oxidoreductase; delta7-sterol 5-desaturase; delta7-sterol delta5-dehydrogenase
NADPH + O2 + H+ + Lathosterol => 2 H2O + NADP + Provitamin D3
  5alpha-cholest-7-en-3beta-ol, NADPH:oxygen 5-oxidoreductase, rxn04993; EC 1.14.21.6; KEGG R07215; MetaCyc 1.14.21.6-RXN; also called 5-DES; 5alpha-cholest-7-en-3beta-ol,NAD(P)H:oxygen 5-oxidoreductase; delta7-sterol 5-desaturase; delta7-sterol delta5-dehydrogenase
delta7-Avenasterol => 2 H+ + 5-Dehydroavenasterol
  R07486, rxn07317; EC 1.14.21.6; KEGG R07486; not balanced as written (CI:2)
Episterol => 2 H+ + 5-Dehydroepisterol
  R07491, rxn07322; EC 1.14.21.6, 1.3.3.-; KEGG R07491; MetaCyc RXN-706; not balanced as written (CI:2)
NADP + Episterol <=> NADPH + H+ + 5,7,24(28)-Ergostatrienol
  5alpha-cholest-7-en-3beta-ol, NAD(P)H:oxygen 5-oxidoreductase, rxn07336; EC 1.14.21.6; KEGG R07505
NADP + Episterol <=> NADPH + H+ + 5-Dehydroepisterol
  5alpha-cholest-7-en-3beta-ol, NAD(P)H:oxygen 5-oxidoreductase, rxn15679; EC 1.14.21.6; KEGG R07505
O2 + H+ + Lathosterol + NADH-P-OR-NOP <=> 2 H2O + Provitamin D3 + NAD-P-OR-NOP
  delta7-sterol-C5(6)-desaturase, rxn17125; EC 1.14.21.6; MetaCyc 1.14.21.6-RXN; also called 5-DES; 5alpha-cholest-7-en-3beta-ol,NAD(P)H:oxygen 5-oxidoreductase; delta7-sterol 5-desaturase; delta7-sterol delta5-dehydrogenase
O2 + H+ + Lathosterol + NADH-P-OR-NOP <=> 2 H2O + Provitamin D3 + NAD-P-OR-NOP
  delta7-sterol-C5(6)-desaturase, rxn17126; EC 1.14.21.6; MetaCyc 1.14.21.6-RXN; also called 5-DES; 5alpha-cholest-7-en-3beta-ol,NAD(P)H:oxygen 5-oxidoreductase; delta7-sterol 5-desaturase; delta7-sterol delta5-dehydrogenase; obsolete duplicate of rxn17125
O2 + H+ + 5alpha-Cholesta-7,24-dien-3beta-ol + NADH-P-OR-NOP <=> 2 H2O + 7-Dehydrodesmosterol + NAD-P-OR-NOP
  RXN66-26.c, rxn26882; EC 1.14.21.6; MetaCyc RXN66-26
O2 + H+ + 5alpha-Cholesta-7,24-dien-3beta-ol + NADH-P-OR-NOP <=> 2 H2O + 7-Dehydrodesmosterol + NAD-P-OR-NOP
  RXN66-26.r, rxn26885; EC 1.14.21.6; MetaCyc RXN66-26; obsolete duplicate of rxn26882
O2 + Lathosterol => H2O2 + Provitamin D3
  Lathosterol 5-desaturase, rxn27971; EC 1.14.21.6; also called Lathosterol oxidase; delta-7-sterol 5-desaturase; delta-7-sterol delta-5-dehydrogenase
O2 + Lathosterol + NAD(P)H <=> H2O + Provitamin D3 + NAD(P)
  RXN66-322.c, rxn28881; EC 1.14.21.6; not balanced as written (CPDFORMERROR)
Episterol => 2 H+ + 5-Dehydroepisterol
  RXN-706, rxn33738; EC 1.14.21.6, 1.3.3.-; KEGG R07491; MetaCyc RXN-706; not balanced as written (CI:2); obsolete duplicate of rxn07322
NADPH + O2 + H+ + Lathosterol => 2 H2O + NADP + Provitamin D3
  delta7-sterol-C5(6)-desaturase, rxn35629; EC 1.14.21.6; KEGG R07215; MetaCyc 1.14.21.6-RXN; also called 5-DES; 5alpha-cholest-7-en-3beta-ol, NADPH:oxygen 5-oxidoreductase; 5alpha-cholest-7-en-3beta-ol,NAD(P)H:oxygen 5-oxidoreductase; delta7-sterol 5-desaturase; obsolete duplicate of rxn04993
NADH + O2 + H+ + Lathosterol => 2 H2O + NAD + Provitamin D3
  delta7-sterol-C5(6)-desaturase, rxn35630; EC 1.14.21.6; KEGG R03310; MetaCyc 1.14.21.6-RXN; also called 5-DES; 5alpha-cholest-7-en-3beta-ol, NADH:oxygen 5-oxidoreductase; 5alpha-cholest-7-en-3beta-ol,NAD(P)H:oxygen 5-oxidoreductase; delta7-sterol 5-desaturase; obsolete duplicate of rxn02371
NADPH + O2 + H+ + 5alpha-Cholesta-7,24-dien-3beta-ol => 2 H2O + NADP + 7-Dehydrodesmosterol
  RXN66-26.c.metaexp.NADP_NADPH, rxn37501; EC 1.14.21.6; MetaCyc RXN66-26; Rhea 34003, 34004, 34005, 34006
NADH + O2 + H+ + 5alpha-Cholesta-7,24-dien-3beta-ol => 2 H2O + NAD + 7-Dehydrodesmosterol
  RXN66-26.c.metaexp.NAD_NADH, rxn37502; EC 1.14.21.6; MetaCyc RXN66-26
NADPH + O2 + H+ + 5alpha-Cholesta-7,24-dien-3beta-ol => 2 H2O + NADP + 7-Dehydrodesmosterol
  RXN66-26.r.metaexp.NADP_NADPH, rxn37503; EC 1.14.21.6; MetaCyc RXN66-26; Rhea 34003, 34004, 34005, 34006; obsolete duplicate of rxn37501
NADH + O2 + H+ + 5alpha-Cholesta-7,24-dien-3beta-ol => 2 H2O + NAD + 7-Dehydrodesmosterol
  RXN66-26.r.metaexp.NAD_NADH, rxn37504; EC 1.14.21.6; MetaCyc RXN66-26; obsolete duplicate of rxn37502
NADPH + O2 + H+ + 2 Flaviolin => 2 H2O + NADP + 3,3'-Biflaviolin
  flaviolin,NADPH:oxygen oxidoreductase, rxn14013; EC 1.14.21.7; KEGG R08912; MetaCyc RXN-9932; also called CYP 158A2; CYP158A2; biflaviolin synthase; cytochrome P450 158A2
NADPH + O2 + H+ + 2 Flaviolin => 2 H2O + NADP + 3,8'-Biflaviolin
  flaviolin,NADPH:oxygen oxidoreductase, rxn14083; EC 1.14.21.7; KEGG R08913; MetaCyc RXN-9933; also called CYP 158A2; CYP158A2; biflaviolin synthase; cytochrome P450 158A2
Calycosin => 2 H+ + Pseudobaptigenin
  calycosin,NADPH:oxygen oxidoreductase (methylenedioxy-bridge-forming), rxn07559; EC 1.14.21.8; dG'0 -11.3 +/- 0.5 kcal/mol (eQuilibrator); KEGG R07745; MetaCyc RXN-3763; also called pseudobaptigenin synthase; not balanced as written (CI:2)
NADPH + O2 + H+ + Pratensein => 2 H2O + NADP + 5-Hydroxypseudobaptigenin
  pratensein,NADPH:oxygen oxidoreductase (methylenedioxy-bridge-forming), rxn16444; EC 1.14.21.8; KEGG R09602
NADPH + O2 + H+ + Pratensein => 2 H2O + NADP + 5-hydroxy-pseudobaptigenin
  calycosin,NADPH:oxygen oxidoreductase (methylenedioxy-bridge-forming), rxn21929; EC 1.14.21.8; MetaCyc RXN-11547; also called pseudobaptigenin synthase
NADPH + O2 + H+ + Cyclo(L-tyrosyl-L-tyrosyl) => 2 H2O + NADP + Mycocyclosin
  cyclo(L-tyrosyl-L-tyrosyl),NADPH:oxygen oxidoreductase (diarylbridge-forming), rxn40155; EC 1.14.21.9; KEGG R10323
NADPH + O2 + H+ + Tryprostatin A => 2 H2O + NADP + Fumitremorgin C
  tryprostatin A,NADPH:oxygen oxidoreductase, rxn40220; EC 1.14.21.10; KEGG R10416